UGT2B10 (Homo sapiens): relations recorded in Recon X
The pairs below are inferred automatically from reactions and complexes. Any citations are for those, not for the pair itself.

UGT2B10 catalyses a step that follows the step catalysed by CYP26B1 [PMID 8295481, 10823918, 12091498]; EPHX1 [PMID 10933884]; SLC35D1 [PMID 1339448, 2229315, 2627761, 3090812, 3988241, 7263841 and 14 more]; STS [PMID 2765556, 3988241, 7263841, 8333863, 8767510, 11861502].
UGT2B10 controls consumption of 3,3',5-triiodo-L-thyronine [PMID 7263841, 8405382]; 3,3'-diiodo-L-thyronine [PMID 7263841]; 3,5-Diiodothyronine [PMID 3988241, 7263841, 8333863]; 9-cis-retinoate [PMID 8295481]; L-thyroxine [PMID 7263841, 8405382]; N-hydroxy-MeIQx [PMID 10537291]; UDP-alpha-D-glucuronate(3-) [PMID 1339448, 2229315, 2627761, 3090812, 3988241, 7263841 and 13 more]; isotretinoin [PMID 10702251].
UGT2B10 controls production of 10-Hydroxy-octadec-12Z-enoate-9-beta-D-glucuronide [PMID 10933884]; 12-Hydroxy-13-O-D-glucuronoside-octadec-9Z-enoate [PMID 10933884]; 12-O-D-Glucuronoside-13-hydroxyoctadec-9Z-enoate [PMID 10933884]; 4-Oxo-9-cis-retinoyl-beta-glucuronide [PMID 8295481]; 9-Hydroxy-10-O-D-glucuronoside-12Z-octadecenoate [PMID 10933884]; 9-cis-retinoyl-beta-D-glucuronide [PMID 8295481]; UDP(3-) [PMID 1339448, 2229315, 2627761, 3090812, 3988241, 7263841 and 11 more]; rac-4-Hydroxy-4-O-(beta-D-glucuronide)-all-trans-retinyl acetate [PMID 10702251]; rac-5,6-Epoxy-retinoyl-beta-D-glucuronide [PMID 10702251].